Arginine Biosynthesis in Thermotoga maritima MSB8
Subsystem of OptFlux repository model iTZ479, a genome-scale metabolic model of Thermotoga maritima MSB8. It holds 8 reactions and 7 genes.

1. acetylornithine transaminase, EC 2.6.1.11
   N2-Acetyl-L-ornithine + 2-Oxoglutarate <-> N-Acetyl-L-glutamate 5-semialdehyde + L-Glutamate  (cytoplasm)
   Genes: TM_1785

2. N-acetyl-g-glutamyl-phosphate reductase, EC 1.2.1.38
   N-Acetyl-L-glutamate 5-semialdehyde + NADP+ + Phosphate <-> N-Acetyl-L-glutamyl 5-phosphate + H+ + NADPH  (cytoplasm)
   Genes: TM_1782

3. N-acetylglutamate synthase, EC 2.3.1.1
   Acetyl-CoA + L-Glutamate -> N-Acetyl-L-glutamate + CoA + H+  (cytoplasm)
   Genes: TM_1783

4. acetylglutamate kinase, EC 2.7.2.8
   N-Acetyl-L-glutamate + ATP -> N-Acetyl-L-glutamyl 5-phosphate + ADP  (cytoplasm)
   Genes: TM_1784

5. ornithine transacetylase, EC 2.3.1.35
   N2-Acetyl-L-ornithine + L-Glutamate <-> N-Acetyl-L-glutamate + Ornithine  (cytoplasm)
   Genes: TM_1783

6. ornithine carbamoyltransferase, EC 2.1.3.3
   Carbamoyl phosphate + Ornithine <-> L-Citrulline + H+ + Phosphate  (cytoplasm)
   Genes: TM_1097

7. argininosuccinate synthase, reversible
   L-Aspartate + ATP + L-Citrulline <-> AMP + N(omega)-(L-Arginino)succinate + H+ + Diphosphate  (cytoplasm)
   Genes: TM_1780

8. argininosuccinate lyase, EC 4.3.2.1
   N(omega)-(L-Arginino)succinate <-> L-Arginine + Fumarate  (cytoplasm)
   Genes: TM_1781